ZNF721: innate immunity interactions
Curated in InnateDB. Organism: Homo sapiens.

ZNF721 interacts with CEBPD (physical association; ZNF721 dna). chromatin immunoprecipitation array, keratinocyte, breast, PMID 21072181